Pathway figure: Donor MHC cross-dressing of recipient APCs in transplantation
Paper: Extracellular vesicle-mediated MHC cross-dressing in immune homeostasis, transplantation, infectious diseases, and cancer. Furong Zeng, et al. Semin Immunopathol. 2018 Sep;40(5):477-490. PMC6162176, Fig. 2
Text mining of the figure suggests these Homo sapiens genes: CD4, KCNMA1, CD8A, CD8B

Caption: Donor MHC cross-dressing of recipient APCs in transplantation. After transplantation of skin or heart allografts in mice, recipient APCs (mainly cDCs) resident in graft-draining SLOs become cross-dressed with donor intact MHC molecules, which are acquired via capture of clusters of donor-derived EVs with characteristic of exosomes that carry donor intact MHC molecules on the vesicle surface. The donor-derived EVs are released directly by cells from the grafts or by the relatively few donor migrating DCs that reach the graft-draining SLOs. The 3-cell model predicts that individual recipient cDCs cross-dressed with donor-derived EVs present: (i) host MHC-II molecules loaded with donor allo-peptides to CD4 T cells, through the indirect pathway (i.e. canonical pathway of Ag-presentation); and (ii) donor intact MHC molecules on the surface of the attached EVs to directly alloreactive CD8 T cells, via the semi-direct pathway. The indirect pathway CD4 T cells promotes maturation of the MHC cross-dressed recipient cDCs, which then stimulate the direct pathway CD8 T cells.
